EC 5.4.99.50: friedelin synthase (BRENDA)
Reaction: (3S)-2,3-epoxy-2,3-dihydrosqualene = friedelin
Class: Isomerases > Intramolecular transferases > Transferring other groups
Synonyms: OSC
MetaCyc pathways: pentacyclic triterpene biosynthesis

Wang, Z.; Yeats, T.; Han, H.; Jetter, R. Cloning and characterization of oxidosqualene cyclases from Kalanchoe daigremontiana: enzymes catalyzing up to 10 rearrangement steps yielding friedelin and other triterpenoids (2010), J. Biol. Chem., 285, 29703-29712.
Organisms: Kalanchoe daigremontiana
Substrates and products: (3S)-2,3-epoxy-2,3-dihydrosqualene -> friedelin (product: 71% yield)
Source tissue: leaf epidermis (friedelin synthase is expressed only in the epidermis layers lining the upper and lower surfaces of the leaf blade)
Cloning: expressed in Saccharomyces cerevisiae strain GIL77
Names used: OSC

Alves, T.B.; Souza-Moreira, T.M.; Valentini, S.R.; Zanelli, C.F.; Furlan, M. Friedelin in Maytenus ilicifolia is produced by friedelin synthase isoforms (2018), Molecules, 23, 700-711 .
Organisms: Monteverdia ilicifolia
Protein: A0A1L3HE30, A0A2R3ZF24, A0A2R3ZF26, A0A2R3ZF31
Reaction and mechanism: (3S)-2,3-epoxy-2,3-dihydrosqualene = friedelin (reaction via a chair-chair-chair conformation intermediate)
Natural substrates and products: (3S)-2,3-epoxy-2,3-dihydrosqualene -> friedelin
Specific activity: the four isozymes of the enzyme show different specific activities
Function: evolution (the enzyme belongs to the terpenoid cyclases/protein prenyltransferases superfamily. Characterictic motifs for the OSC family and friedelin synthase are the four structural QW motifs (aromatic rich motifs of seven residues from Gln to Trp), the cavity site, and the Leu482. All of them are important for product specificity); metabolism (the enzyme is involved in the biosynthesis of steroidal and pentacyclic triterpenes, overview. Friedelin is a precursor for other triterpenes and quinonemethides); physiological function (the enzyme synthesizes friedelin, a triterpene ketone with anti-inflammatory and gastroprotective activities and it is a precursor of relevant antitumor quinonemethides)
Source tissue: leaf
Variants: A48V (naturally occuring mutation, single nucleotide exchange); E309K (naturally occuring mutation, single nucleotide exchange); I768K (naturally occuring mutation, single nucleotide exchange); presence of single nucleotide polymorphisms with four non-synonymous mutations outside the active site of isozyme MiFRS; P39S (naturally occuring mutation, single nucleotide exchange)
Subunits: x * 89160, about, sequence calculation; x * 89170, about, sequence calculation
pI: 6.04 (sequence calculation); 6.17 (sequence calculation); 6.24 (sequence calculation)
Cloning: DNA and amino acid sequence determination and analysis of isozymes, sequence comparisons and phylogenetic analysis, functional recombinant expression in Saccharomyces cerevisiae strain VZL1303
Names used: FRS; FRS2; FRS3; MiFRS; MiFRS2; MiFRS3

Souza-Moreira, T.M.; Alves, T.B.; Pinheiro, K.A.; Felippe, L.G.; De Lima, G.M.; Watanabe, T.F.; Barbosa, C.C.; Santos, V.A.; Lopes, N.P.; Valentini, S.R.; Guido, R.V.; Furlan, M.; Zanelli, C.F. Friedelin synthase from Maytenus ilicifolia leucine 482 plays an essential role in the production of the most rearranged pentacyclic triterpene (2016), Sci. Rep., 6, 36858 .
Organisms: Monteverdia ilicifolia
Protein: A0A1L3HE30
Natural substrates and products: (3S)-2,3-epoxy-2,3-dihydrosqualene -> friedelin
Function: evolution (the enzyme belongs to the 2,3-oxidosqualene cyclases (OSCs) in the terpenoid cyclases/protein prenyltransferases superfamily. Among terpenes, triterpenes are directly derived from the enzymatic cyclization of 30-carbon squalene in bacteria or from the cyclization of derived 2,3-oxidosqualene in eukaryotes and are catalysed by oxidosqualene cyclases (OSCs). OSCs are product specific and compete for the substrate oxidosqualene to produce triterpenes. The cyclization of oxidosqualene is initiated by the formation of a carbocation, which undergoes several rearrangements leading to the formation of a variety of compounds. Among plant pentacyclic triterpenes, germanicol is the molecule with the smallest number of rearrangements, while friedelin has the highest number. Multiple sequence alignments demonstrate the presence of a leucine residue two positions upstream of the friedelin synthase Asp-Cys-Thr-Ala-Glu (DCTAE) active site motif, while the vast majority of OSCs identified so far have a valine or isoleucine residue at the same position); physiological function (the friedelin molecule has antimicrobial activity against the Gram-positive and -negative bacteria Mycobacterium bovis, Mycobacterium tuberculosis, Mycobacterium madagascariense, and Mycobacterium indicus pranii, as well as the ability to affect growth inhibition in Candida spp., Trichophyton, and Aspergillus niger. Friedelin also shows vasodilation, anti-histaminic, anti-inflammatory, analgesic and antipyretic properties, gastroprotective, antioxidant, and liver protective activities, and the ability to inhibit some cancer cell lines. Friedelin is claimed to be the precursor of antitumoural quinone methide triterpenoids, including maytenin and pristimerin in the Celastraceae and Hippocrateacea families)
Source tissue: leaf (friedelin synthase is the most expressed 2,3-oxidosqualene cyclases (OSC) sequence in Maytenus ilicifolia leaves. The enzyme shows the highest expression level in summer, then declining to the lowest level in spring, plants are maintained at the School of Pharmaceutical Sciences, Sao Paulo State University, Araraquara, Brazil); friedelin is synthesized after oxidosqualene cyclization in the leaves of Maytenus aquifolium and Salacia campestris and is transported to their roots where it is converted by oxidoreductases to maytenin and pristimerin
Cloning: OCS sequence comparisons and phylogenetic analysis, FRS quantitative real-time reverse transcription PCR enzyme expression analysis, recombinant expression in Saccharomyces cerevisiae strain VZL 1303, NMR spectroscopic identification of metabolites
Names used: FRS